Type: synthetic organic, approved drug

Targets:
1. 5-HT2A receptor [Htr2a] (antagonist; pKi 4.7; rat; PMID 1060115)
2. D2 receptor [DRD2] (antagonist; pKi 9.2; human; PMID 1060115)
3. D3 receptor [DRD3] (antagonist; pKi 9.6; human; PMID 1354163)
4. D4 receptor [DRD4] (antagonist; pKi 10.1; human; PMID 9577836)

Ligand: perospirone